A drug

[Properties]
Formula: (C8H14NO3)2. Zn
Exact mass: 408.1239
Mol weight: 409.78

[Efficacy]
Wound healing (topical)

This drug is Zinc acexamate.
KEGG drug D07558
Also called: Copinal (TN)

[Comment]
Chemical structure group: DG02045

[Cross-references]
CAS: 70020-71-2
PubChem: 51091879
LigandBox: D07558
NIKKAJI: J81.907G
